Organism: Homo sapiens

Subunits:
Forkhead box protein H1 (FOXH1, UniProt O75593). Transcriptional activator. Recognizes and binds to the DNA sequence 5'-TGT[GT][GT]ATT-3'. Required for induction of the goosecoid (GSC) promoter by TGF-beta or activin signaling. Forms a transcriptionally active complex containing FOXH1/SMAD2/SMAD4 on a site on the GSC promoter called TARE (TGF-beta/activin response element).
Mothers against decapentaplegic homolog 2 (SMAD2, UniProt Q15796). Receptor-regulated SMAD (R-SMAD) that is an intracellular signal transducer and transcriptional modulator activated by TGF-beta (transforming growth factor) and activin type 1 receptor kinases. Binds the TRE element in the promoter region of many genes that are regulated by TGF-beta and, on formation of the SMAD2/SMAD4 complex, activates transcription. May act as a tumor suppressor in colorectal carcinoma. Positively regulates PDPK1 kinase activity by stimulating its dissociation from the 14-3-3 protein YWHAQ which acts as a negative regulator.

Enzyme or complex: SMAD2-FAST1 complex